hsa-miR-583
Homo sapiens, miRTarBase

Content: experimentally tested microRNA to target interactions; genes are those of the organism named

Repressed targets with strong evidence (1):
- SOX9 (SRY-box transcription factor 9): Luciferase reporter assay, Western blotting, qRT-PCR, In situ hybridization; PMID 33437631

Weak evidence from HITS-CLIP, PMID 19536157 (2):
- SFT2D2 (SFT2 domain containing 2)
- SLC4A1AP (solute carrier family 4 member 1 adaptor protein)

Weak evidence from HITS-CLIP, PMID 23313552 (4):
ARID5B GPR137C KITLG SARAF

Weak evidence from HITS-CLIP, PMID 23706177 (1):
- RS1 (retinoschisin 1)

Weak evidence from HITS-CLIP, PMID 23824327 (14):
- PARL (presenilin associated rhomboid like)
- FAXC (failed axon connections homolog, metaxin like GST domain containing)
- VCPIP1 (valosin containing protein interacting protein 1)
- FAM53B (family with sequence similarity 53 member B)
- ZNF8 (zinc finger protein 8)
- CFAP97D1 (CFAP97 domain containing 1)
- NECAB3 (N-terminal EF-hand calcium binding protein 3)
- CHRDL1 (chordin like 1)
- PIGR (polymeric immunoglobulin receptor)
- SSR3 (signal sequence receptor subunit 3)
- CDKAL1 (CDKAL1 threonylcarbamoyladenosine tRNA methylthiotransferase)
- PTPRT (protein tyrosine phosphatase receptor type T)
- GUCA1B (guanylate cyclase activator 1B)
- ERO1A (endoplasmic reticulum oxidoreductase 1 alpha)

Weak evidence from HITS-CLIP, PMID 27418678 (3):
DBN1, ERBB3, NFIC

Weak evidence from PAR-CLIP, PMID 20371350 (24):
- MRPL36 (mitochondrial ribosomal protein L36)
- RAB32 (RAB32, member RAS oncogene family)
- GCC1 (GRIP and coiled-coil domain containing 1)
- DIP2A (DIP2 acetate--CoA ligase A)
- HMGCS1 (3-hydroxy-3-methylglutaryl-CoA synthase 1)
- ZNF578 (zinc finger protein 578)
- IGF1R (insulin like growth factor 1 receptor)
- EFHD2 (EF-hand domain family member D2)
- SLC67A2 (solute carrier family 67 member 2)
- ACVR2A (activin A receptor type 2A)
- SON (SON DNA and RNA binding protein)
- CMTM4 (CKLF like MARVEL transmembrane domain containing 4)
- IGFBP5 (insulin like growth factor binding protein 5)
- ENTPD4 (ectonucleoside triphosphate diphosphohydrolase 4)
- ISCA1 (iron-sulfur cluster assembly 1)
- SIVA1 (SIVA1 apoptosis inducing factor)
- SINHCAF (SIN3-HDAC complex associated factor)
- PRECSIT (p53 regulated carcinoma associated Stat3 activating long intergenic non-protein coding transcript)
- KIAA1191 (KIAA1191)
- PRRG4 (proline rich and Gla domain 4)
- SPINT2 (serine peptidase inhibitor, Kunitz type 2)
- FAM241A (family with sequence similarity 241 member A)
- TNFRSF10A (TNF receptor superfamily member 10a)
- PSME3 (proteasome activator subunit 3)

Weak evidence from PAR-CLIP, PMID 21572407 (25):
DCAF7 SIGLEC9 PHLPP2 GRB2 CEP43 ARF6 NKIRAS2 APP HOXA13 UBXN2B ATP13A3 RIMOC1 PDZRN4 YWHAQ YWHAH FRS2 LIN52 TFAP4 TXLNG DDX5 SC5D RBM12B ARIH1 ZNF611 CC2D2A

Weak evidence from PAR-CLIP, PMID 22012620 (10):
- PUM2 (pumilio RNA binding family member 2)
- TIPARP (TCDD inducible poly(ADP-ribose) polymerase)
- FSIP2 (fibrous sheath interacting protein 2)
- MRPL17 (mitochondrial ribosomal protein L17)
- GPBP1 (GC-rich promoter binding protein 1)
- PNISR (PNN interacting serine and arginine rich protein)
- ATP6V1B2 (ATPase H+ transporting V1 subunit B2)
- SPIN4 (spindlin family member 4)
- CRIM1 (cysteine rich transmembrane BMP regulator 1)
- PNN (pinin, desmosome associated protein)

Weak evidence from PAR-CLIP, PMID 22100165 (7):
HAL, KIF27, PRDM15, CBX5, SYT7, POU2F1, TAB2

Weak evidence from PAR-CLIP, PMID 22291592 (1):
- TRAPPC9 (trafficking protein particle complex subunit 9)

Weak evidence from PAR-CLIP, PMID 23446348 (13):
- SUGT1 (SGT1 assembly cochaperone of MIS12 kinetochore complex)
- GTF2A1 (general transcription factor IIA subunit 1)
- MCM7 (minichromosome maintenance complex component 7)
- CALM1 (calmodulin 1)
- TARDBP (TAR DNA binding protein)
- SPART (spartin)
- ZNF223 (zinc finger protein 223)
- PRKD3 (protein kinase D3)
- CDCA4 (cell division cycle associated 4)
- YOD1 (YOD1 deubiquitinase)
- PIM1 (Pim-1 proto-oncogene, serine/threonine kinase)
- HNRNPDL (heterogeneous nuclear ribonucleoprotein D like)
- AKAP6 (A-kinase anchoring protein 6)

Weak evidence from PAR-CLIP, PMID 23592263 (31):
ARL6IP1, BACE2, OTUB1, FARSA, ARID1A, TMEM64, SPSB1, MAVS, GNAI2, TET3, IPMK, SOD2, AGO2, NKD1, MINK1, FSCN1, CDKN1A, PLAGL2, GRIN2A, B4GALT1, KIF2C, ABL1, MEF2D, KLHL12, ZNF394,
SLC35F6, KCTD5, SCD, TNPO2, GATAD2A, WAC

Weak evidence from PAR-CLIP, PMID 23708386 (1):
KRTAP4-9

Weak evidence from PAR-CLIP, PMID 24398324 (6):
RAB25 CCDC88A HNRNPC BCL9L STRN ZNF561

Weak evidence from PAR-CLIP, PMID 26701625 (11):
- JUND (JunD proto-oncogene, AP-1 transcription factor subunit)
- SDE2 (spliceosome associated SDE2)
- RAC1 (Rac family small GTPase 1)
- NEDD8 (NEDD8 ubiquitin like modifier)
- RHBDF2 (rhomboid 5 homolog 2)
- MSX1 (msh homeobox 1)
- PLEKHM1 (pleckstrin homology and RUN domain containing M1)
- POLE3 (DNA polymerase epsilon 3, accessory subunit)
- B4GALT2 (beta-1,4-galactosyltransferase 2)
- LSM2 (LSM2 homolog, U6 small nuclear RNA and mRNA degradation associated)
- LMNB2 (lamin B2)

Weak evidence from PAR-CLIP, PMID 27292025 (3):
WASF2, TMEM33, CCAR2
